Ortholog: 3'-5' exoribonuclease
KEGG ortholog K03698
Symbol: cbf, cbf1
EC: 3.1.-.-

Functional classification
- KEGG Orthology (KO) > Brite Hierarchies > Protein families: genetic information processing > Messenger RNA biogenesis
- Messenger RNA biogenesis > Prokaryotic type > Bacterial mRNA degradation factors > RNA degradosome components > Ribonucreases

Genes in model organisms
- Bacillus subtilis subsp. subtilis 168: yhaM

Cross-references
- COG: COG3481
- GO: 0000175

References
- Oussenko IA et al. Participation of 3'-to-5' exoribonucleases in the turnover of Bacillus subtilis mRNA. J Bacteriol 187:2758-67 (2005) doi:10.1128/JB.187.8.2758-2767.2005
- Oussenko IA et al. Bacillus subtilis YhaM, a member of a new family of 3'-to-5' exonucleases in gram-positive bacteria. J Bacteriol 184:6250-9 (2002) doi:10.1128/JB.184.22.6250-6259.2002
